One subsystem of  (BioModels MODEL2408040003), a genome-scale metabolic model of an unnamed organism: 14 reactions and 61 genes.

1. ATPase, cytosolic, EC 3.6.3.6
   ATP [cytosol] + H2O [cytosol] -> ADP [cytosol] + Phosphate [cytosol] + H [external]
   Genes: LdBPK_181510 or LdBPK_181490 or LdBPK_181500

2. ATP synthase, Acidocalcisome, EC 3.6.3.14
   3 H [cytosol] + ADP [acidocalcisome] + Phosphate [acidocalcisome] <-> ATP [acidocalcisome] + H2O [acidocalcisome] + 2 H [acidocalcisome]
   Genes: (LdBPK_211590 and LdBPK_230150 and LdBPK_281260 and LdBPK_303720 and LdBPK_343460 and LdBPK_051140 and LdBPK_282610 and LdBPK_180560 and LdBPK_350710 and LdBPK_363250 and LdBPK_120480 and LdBPK_230380 and LdBPK_320970) or (LdBPK_211590 and LdBPK_212160 and LdBPK_230150 and LdBPK_281260 and LdBPK_303720 and LdBPK_343460 and LdBPK_051140 and LdBPK_282610 and LdBPK_180560 and LdBPK_350710 and LdBPK_363250 and LdBPK_120480 and LdBPK_230380 and LdBPK_320970)

3. ATP synthase, mitochondrial, EC 3.6.3.14
   3 H [cytosol] + ADP [mitochondria] + Phosphate [mitochondria] <-> H2O [mitochondria] + 2 H [mitochondria] + ATP [mitochondria]
   Genes: (LdBPK_240640 and LdBPK_251210 and LdBPK_303660 and LdBPK_212140 and LdBPK_050510) or (LdBPK_240640 and LdBPK_251210 and LdBPK_303660 and LdBPK_212140 and LdBPK_050500) or (LdBPK_052580 and LdBPK_240640 and LdBPK_303660 and LdBPK_212140 and LdBPK_050500) or (LdBPK_052580 and LdBPK_240640 and LdBPK_303660 and LdBPK_212140 and LdBPK_050510) or (LdBPK_210820 and LdBPK_251210 and LdBPK_303660 and LdBPK_212140 and LdBPK_050510) or (LdBPK_210820 and LdBPK_251210 and LdBPK_303660 and LdBPK_212140 and LdBPK_050500) or (LdBPK_210820 and LdBPK_052580 and LdBPK_303660 and LdBPK_212140 and LdBPK_050500) or (LdBPK_210820 and LdBPK_052580 and LdBPK_303660 and LdBPK_212140 and LdBPK_050510)

4. calcium transport via ABC system, EC 3.6.3, 3.6.3.8
   ATP [cytosol] + H2O [cytosol] + Calcium [external] -> ADP [cytosol] + Phosphate [cytosol] + H [cytosol] + Calcium [cytosol]
   Genes: LdBPK_040010 or LdBPK_331060

5. NADH dehydrogenase, cytosolic/mitochondrial, EC 1.6.99.3
   H [cytosol] + Nicotinamide adenine dinucleotide reduced [cytosol] + Ubiquinone_6 [mitochondria] -> NAD+ [cytosol] + Ubiquinol_6 [mitochondria]
   Genes: LdBPK_270300 and LdBPK_181460 and LdBPK_270590 and LdBPK_050980 and LdBPK_170320 and LdBPK_282170 and LdBPK_323370 and LdBPK_352010 and LdBPK_365620

6. NADH:ubiquinone oxidoreductase, EC 1.6.5.3
   H + Nicotinamide adenine dinucleotide reduced + Ubiquinone -> NAD+ + Ubiquinol  (mitochondria)
   Genes: LdBPK_270300 and LdBPK_181460 and LdBPK_270590 and LdBPK_050980 and LdBPK_170320 and LdBPK_282170 and LdBPK_323370 and LdBPK_352010

7. inorganic diphosphatase, EC 3.6.1.1
   H2O + Diphosphate -> 2 Phosphate + H  (cytosol)
   Genes: LdBPK_030890

8. inorganic diphosphatase (one proton translocation), EC 3.6.1.1
   H2O [cytosol] + Diphosphate [cytosol] -> 2 Phosphate [cytosol] + H [external]
   Genes: LdBPK_311240

9. vacuolar-type inorganic diphosphatase (one proton translocation), EC 3.6.1.1
   H2O [cytosol] + Diphosphate [cytosol] -> 2 Phosphate [cytosol] + H [acidocalcisome]
   Genes: LdBPK_110210

10. vacuolar type Ca2 ATPase, EC 3.6.3.8
   ATP [acidocalcisome] + H2O [acidocalcisome] + Calcium [acidocalcisome] -> ADP [acidocalcisome] + Phosphate [acidocalcisome] + H [acidocalcisome] + Calcium [cytosol]
   Genes: LdBPK_070700 and LdBPK_070720

11. succinate dehydrogenase (ubiquinone-6), mitochondrial, EC 1.3.5.1
   Succinate + Ubiquinone_6 <-> Fumarate + Ubiquinol_6  (mitochondria)
   Genes: LdBPK_151050 or LdBPK_241700

12. NADPH-cytochrome p450 reductase-like protein, EC 1.6.2.4
   Nicotinamide adenine dinucleotide phosphate reduced + Ferricytochrome_c -> H + NADP+ + Ferrocytochrome_c  (mitochondria)
   Genes: LdBPK_342500

13. cytochrome c oxidase, mitochondrial, EC 1.9.3.1
   10 H [mitochondria] + O2 [mitochondria] + 4 Ferrocytochrome_c [mitochondria] -> 6 H [cytosol] + 2 H2O [mitochondria] + 4 Ferricytochrome_c [mitochondria]
   Genes: LdBPK_367350 and LdBPK_230420 and LdBPK_030090 and LdBPK_282880 and LdBPK_030720 and LdBPK_120620 and LdBPK_261690 and LdBPK_212080 and LdBPK_251170 and LdBPK_311600 and LdBPK_041140 and LdBPK_200850 and LdBPK_281070

14. ubiquinol-cytochrome c reductase, EC 1.10.2.2
   1.5 H [mitochondria] + 2 Ferricytochrome_c [mitochondria] + Ubiquinol_6 [mitochondria] -> 3.5 H [cytosol] + 2 Ferrocytochrome_c [mitochondria] + Ubiquinone_6 [mitochondria]
   Genes: LdBPK_070210 and LdBPK_350100 and LdBPK_351540 and LdBPK_312650

Subsystem: *Oxidative phosphorylation